Protein: Dnm1l (dynamin 1-like)
Species: Mus musculus
Database: PhosphoSitePlus regulatory sites
Protein type: Apoptosis; EC 3.6.5.5; Endoplasmic reticulum; Hydrolase; Microtubule-binding; Mitochondrial; Motor
UniProt: Q8K1M6

Modified sites with a known effect (2):
- S616 phosphorylation: PIPIMPAsPQKGHAV | function: activity, induced; intracellular localization | process: carcinogenesis, induced; apoptosis, altered; carcinogenesis, inhibited; cell growth, inhibited; apoptosis, induced; cell motility, inhibited; transcription, altered; signaling pathway regulation; autophagy, induced; cell growth, induced; cytoskeletal reorganization; transcription, inhibited | note: induces mitophagy | PMID 25658204; 27739424; 30511961; 32883957; 33485986; 33516941; 33539906; 33913175; 34535949; 34562609; 34631868; 34940790; 35165418; 35412849; 35791786; 35860026; 35865967; 36078152; 36327794; 36813093; 37187014; 37232152; 37791317
- S637 phosphorylation: VPVARKLsAREQRDC | function: intracellular localization; activity, inhibited; phosphorylation | process: transcription, induced; transcription, altered; signaling pathway regulation; autophagy, induced; cell growth, induced; apoptosis, inhibited; autophagy, inhibited; transcription, inhibited | PMID 28591721; 31326607; 33485986; 34433037; 34705256; 34940790; 35720196; 35791786; 35819738; 35860026; 36008706
